Pathway figure: Waiting impulsivity model
Paper: Reward Sensitivity and Waiting Impulsivity: Shift towards Reward Valuation away from Action Control. Daisy J Mechelmans, et al. Int J Neuropsychopharmacol. 2017 Dec;20(12):971-978. PMC5716204, F3
Automatic matches of the figure's words to Homo sapiens gene names (unchecked): KCNK3, EEF1A2, GPI

Caption: Waiting impulsivity model. (A) Waiting impulsivity at rest. Functional connectivity at rest suggests high impulsivity associated with decreased functional connectivity of indirect pathway implicating high tonic subthalamic nucleus (STN) output and impaired thalamocortical regulation. Decreased functional connectivity of the subgenual cingulate (SgAcc) and STN may be relevant to hyperdirect fast reactive signalling of environmental context. (B) Waiting impulsivity in response to high rewards. However, high impulsivity is associated with enhanced sensitivity to high value rewards with greater orbitofrontal cortex (OFC) activity and enhanced functional connectivity with the STN. In response to high reward cues, high impulsivity is associated with greater functional connectivity between the SgAcc, a region implicated in motivational processes, and the anterior insula (AntIns) implicated in the transition from impulsive to compulsive processes, and lower functional connectivity with regions implicated in response and motor control (dorsolateral prefrontal cortex, dlPFC; and M1).
